Caption: Core central carbon metabolism pathways that impact Mtb drug sensitivity. Carbon sources that feed into Mtb central carbon metabolism are listed in blue boxes. Carbon flowing down the pathway from glucose toward pyruvate, indicated by the downward pointing arrows, is glycolysis, whereas the reverse pathway, indicated by upward pointing arrows, is gluconeogenesis (green background). Even-chain lipids feed into the TCA cycle (red background). Odd-chain lipids, cholesterol, and branched-chain amino acids feed into the MCC and methylmalonyl-CoA pathways (yellow background). Genes discussed in the text that impact antibiotic sensitivity are indicated on the pathway.
Paper: Understanding the contribution of metabolism to Mycobacterium tuberculosis drug tolerance. Amanda N. Samuels, et al. Front Cell Infect Microbiol. 2022;12:958555. PMC9441742, F1
Pathway figure: Understanding the contribution of metabolism to Mycobacterium tuberculosis drug tolerance
